Defective SLC40A1 causes hemochromatosis 4 (HFE4) (duodenum)

Organism: Homo sapiens
Source: Reactome R-HSA-5655799

The primary site for absorption of dietary iron is the duodenum. Ferrous iron (Fe2+) is taken up from the gut lumen across the apical membranes of enterocytes and released into the portal vein circulation across basolateral membranes. The human gene SLC40A1 encodes the metal transporter protein MTP1 (aka ferroportin or IREG1). This protein resides on the basolateral membrane of enterocytes and mediates ferrous iron efflux into the portal vein. SLC40A1 colocalises with hephaestin (HEPH) which stablises it and is necessary for the efflux reaction to occur.
Defects in SLC40A1 can cause hemochromatosis 4 (HFE4; MIM:606069), a disorder of iron metabolism characterised by iron overload. Excess iron is deposited in a variety of organs leading to their failure, resulting in serious illnesses including cirrhosis, hepatomas, diabetes, cardiomyopathy, arthritis and hypogonadotropic hypogonadism. Severe effects of the disease don't usually appear until after decades of progressive iron overloading (De Domenico et al. 2005, 2006, 2011, Kaplan et al. 2011).
References, PMID: 21210258, 15956209, 16434376, 21901657

Parent pathway: SLC transporter disorders

Steps:

(1) Defective SLC40A1 does not transport Fe3+ from extracellular region to cytosol
Failed reaction: it does not take place, and no products form. Normal inputs: Fe3+
Takes place in: extracellular region
Defective catalyst: HEPH:6xCu2+:SLC40A1 mutants [plasma membrane], lacking its normal ferrous iron transmembrane transporter activity
The primary site for absorption of dietary iron is the duodenum. Ferrous iron (Fe2+) is taken up from the gut lumen across the apical membranes of enterocytes and released into the portal vein circulation across basolateral membranes. The human gene SLC40A1 encodes the metal transporter protein MTP1 (aka ferroportin or IREG1). This protein resides on the basolateral membrane of enterocytes and mediates ferrous iron efflux into the portal vein. SLC40A1 colocalises with hephaestin (HEPH) which stablises it and is necessary for the efflux reaction to occur.
Defects in SLC40A1 can cause hemochromatosis 4 (HFE4; MIM:606069), a disorder of iron metabolism characterised by iron overload. Excess iron is deposited in a variety of organs leading to their failure, resulting in serious illnesses including cirrhosis, hepatomas, diabetes, cardiomyopathy, arthritis and hypogonadotropic hypogonadism. Severe effects of the disease don't usually appear until after decades of progressive iron overloading. Mutations causing HFE4 include N144H, A77D, V162del, G80V, D181V and D157G (Njajou et al. 2001, Agarwal et al. 2006, Wallace et al. 2002, Cremonesi et al. 2005, Hetet et al. 2003).
Where:
  HEPH:6xCu2+:SLC40A1 mutants = complex of 6 Cu2+, HEPH, SLC40A1 mutants
  SLC40A1 mutants = any of SLC40A1 A77D, SLC40A1 D157G, SLC40A1 D181V, SLC40A1 G80V, SLC40A1 N144H, SLC40A1 V162del
  SLC40A1 V162del: with Deletion of residues 162 to 162
References, PMID: 12730114, 12091366, 16813613, 11431687, 16351644

Members (2): HEPH, SLC40A1